Type: complex
Organism: Homo sapiens

Targets:
[this complex] up-regulates the activity of F10 by cleavage. PMID 25769543

Regulator: Factor VIIIa-IXa
Identifier: SIGNOR-C320
Members: F8, F9